MNXR167532: reaction in the MetaNetX namespace

Reaction: N-(acetyl)-sphing-4-enine (MNXM1107513) + 1-hexadecanoyl-2-(4Z,7Z,10Z,13Z,16Z,19Z-docosahexaenoyl)-sn-glycero-3-phosphocholine (MNXM69346) = 1-hexadecanoyl-N-(acetyl)-sphing-4-enine (MNXM145586) + 2-(4Z,7Z,10Z,13Z,16Z,19Z-docosahexaenoyl)-sn-glycero-3-phosphocholine (MNXM146057)
Mass and charge balanced.
Compounds:
- N-(acetyl)-sphing-4-enine (MNXM1107513; chebi:46979), C20H39NO3, charge 0, SMILES CCCCCCCCCCCCC/C=C/[C@@H](O)[C@H](CO)NC(C)=O
- 1-hexadecanoyl-2-(4Z,7Z,10Z,13Z,16Z,19Z-docosahexaenoyl)-sn-glycero-3-phosphocholine (MNXM69346; chebi:74963), C46H80NO8P, charge 0, SMILES CC/C=C\C/C=C\C/C=C\C/C=C\C/C=C\C/C=C\CCC(=O)O[C@H](COC(=O)CCCCCCCCCCCCCCC)COP(=O)([O-])OCC[N+](C)(C)C
- 1-hexadecanoyl-N-(acetyl)-sphing-4-enine (MNXM145586; chebi:76077), C36H69NO4, charge 0, SMILES CCCCCCCCCCCCC/C=C/[C@@H](O)[C@H](COC(=O)CCCCCCCCCCCCCCC)NC(C)=O
- 2-(4Z,7Z,10Z,13Z,16Z,19Z-docosahexaenoyl)-sn-glycero-3-phosphocholine (MNXM146057; chebi:76085), C30H50NO7P, charge 0, SMILES CC/C=C\C/C=C\C/C=C\C/C=C\C/C=C\C/C=C\CCC(=O)O[C@H](CO)COP(=O)([O-])OCC[N+](C)(C)C

The same reaction in each source database:
- Rhea 38815: 1-hexadecanoyl-2-(4Z,7Z,10Z,13Z,16Z,19Z-docosahexaenoyl)-sn-glycero-3-phosphocholine + N-(acetyl)-sphing-4-enine = 2-(4Z,7Z,10Z,13Z,16Z,19Z-docosahexaenoyl)-sn-glycero-3-phosphocholine + 1-hexadecanoyl-N-(acetyl)-sphing-4-enine
